Category: Nitrogen metabolism
Organism: Homo sapiens
Source: KEGG-PC, pathway

Members (11):
- AMT, ASNS, CA1, CPS1, CTH, DLD, GLDC, GLS, GLUD2, GLUL, HAL